# transforming acidic coiled-coil-containing protein 3
KEGG ortholog K14283
Symbol: TACC3, maskin

## Functional classification
- KEGG Orthology (KO) > Brite Hierarchies > Protein families: genetic information processing > Messenger RNA biogenesis
- KEGG Orthology (KO) > Brite Hierarchies > Protein families: genetic information processing > Chromosome and associated proteins
- Messenger RNA biogenesis > Eukaryotic type > mRNA surveillance and transport factors > Transport factors > eIF4F and regulatory proteins
- Messenger RNA biogenesis > Eukaryotic type > mRNA surveillance and transport factors > mRNA cycle factors > P-body specific factors
- Chromosome and associated proteins > Eukaryotic type > Sister chromatid separation proteins > TACC proteins

## Genes in model organisms
- Homo sapiens (human): TACC3
- Mus musculus (house mouse): Tacc3
- Drosophila melanogaster (fruit fly): tacc
- Rattus norvegicus (rat): Tacc3
- Danio rerio (zebrafish): tacc3

## References
- Stebbins-Boaz B et al. Maskin is a CPEB-associated factor that transiently interacts with elF-4E. Mol Cell 4:1017-27 (1999) doi:10.1016/S1097-2765(00)80230-0
